# BglR - Burkholderia

Organism: Burkholderia
Source: RegPrecise 3
Regulator type: Transcription factor
Regulation mode: repressor
Genomes: Burkholderia xenovorans LB400 (6 genes); Burkholderia phymatum STM815 (6 genes)
Most common sites: GTGTGGAAGCGCTTCCACTT, ATGTGGAAGCGCTTCCACTC

Regulated gene orthologs, most conserved first:
- bglB (Beta-glucosidase (EC 3.2.1.21)): 2 of 2 genomes (Bxe_B2084, Bphy_5434)
- bglE (Beta-glucosides specific ABC transporter, substrate-binding protein): 2 of 2 genomes (Bxe_B2083, Bphy_5435)
- bglF (Beta-glucosides specific ABC transporter, permease protein 1): 2 of 2 genomes (Bxe_B2082, Bphy_5436)
- bglG (Beta-glucosides specific ABC transporter, permease protein 2): 2 of 2 genomes (Bxe_B2081, Bphy_5437)
- bglK (Beta-glucosides specific ABC transporter, ATP-binding protein): 2 of 2 genomes (Bxe_B2080, Bphy_5438)
- bglR (Beta-glucosides utilization transcriptional regulator BglR, LacI family): 2 of 2 genomes (Bxe_B2079, Bphy_5439)

Biological process: Beta-glucosides utilization
Effector: Beta-glucoside
Regulator family: LacI
